Listeria monocytogenes 10403S: enzymatic reactions outside pathways, EC 1.6

Source: 10403s_RastCyc

Reactions:
- a ubiquinone + H+ [in] + NADH [in] => an ubiquinol + NAD+ [in] (EC 1.6.5.9; RXN0-5330)
   enzyme: NADH dehydrogenase (EC 1.6.99.3) in cluster with putative pheromone precursor, encoded by LMRG_02183
- an oxidized unknown electron acceptor + NADH + H+ <=> an reduced unknown electron acceptor + NAD+ (EC 1.6.99.3; NADH-DEHYDROGENASE-RXN)
   enzyme: NADH dehydrogenase (EC 1.6.99.3) in cluster with putative pheromone precursor, encoded by LMRG_02183
   enzyme: NADH dehydrogenase (EC 1.6.99.3), encoded by LMRG_02734
